Pathway figure: Potassium signalling cascade under low K+ conditions
Paper: Decoding Plant Metabolomic Response to Potassium and Nutrient Stresses in Controlled Environments. Md Mazadul Islam, et al. Physiol Plant. 2025 Sep 24;177(5). PMC12460989, F3

Caption: Potassium signalling cascade under low K+ conditions. Low K+ triggers multiple signalling pathways in plant cells. The plasma membrane senses K+ deficiency, leading to hyperpolarization and activation of Reactive Oxygen Species (ROS) production via nicotinamide adenine dinucleotide phosphate (NADPH) oxidase. ROS mediated activation of NSCC (non‐specific cation channel) results in reduced K+ uptake, increased leakage, and decreased cytosolic K+ levels. phytohormones such as ethylene (ET), auxin, jasmonic acid (JA), cytokinin (CT), and abscisic acid (ABA) play modulatory roles where ET increases under K+ deficiency and regulates HAK5 (High‐Affinity K+ Transporter 5). Ca2+ signals, regulates downstream components like Calcineurin B‐like proteins (CBL1/9) and CBL‐Interacting Protein Kinase 23 (CIPK23) which phosphorylate and activate High‐Affinity K+ Transporter 5 (HAK5) and K+ uptake channel AKT1. Together with elevated ethylene and ROS levels, this leads to transcription of the HAK5 gene and facilitates its trafficking to the plasma membrane and biochemical activation, which results in increased K+ absorption under deficit conditions. K+ replenishment depolarizes the membrane and returns the system to homeostatic levels (Created in https://BioRender.com)
